TMSB10 (Homo sapiens): relations recorded in Comparative Toxicogenomics Database
Gene-to-gene relations here were derived automatically, often by joining two papers through a shared chemical. They need not mean that one gene acts on the other.

TMSB10 has its state changed by AQP7 [PMID 11972053, 32406909]; AQP9 [PMID 11972053, 19341753, 32406909]; AS3MT [PMID 28537708, 32406909]; CTSL [PMID 23968587, 32406909]; GSTO1 [PMID 16930657, 32406909]; PNP [PMID 12928150, 19248796, 32406909]; SLCO1B1 [PMID 16479312, 32406909].
TMSB10 is affected by 17beta-estradiol [PMID 23019147, 32145629]; 2,3,7,8-tetrachlorodibenzodioxine [PMID 12377990, 19770486, 20959002, 33387578]; 5-fluorouracil [PMID 15152939]; CD437 [PMID 12958071]; Delta(9)-tetrahydrocannabinol [PMID 32103029]; ICI D1694 [PMID 15152939]; Lactic Acid [PMID 30851411]; O-methyleugenol [PMID 32234424]; acrylamide [PMID 32763439]; aflatoxin B1 [PMID 20106945]; all-trans-retinoic acid [PMID 17218384, 33167477]; alpha phellandrene [PMID 25075043]; arsenite(3-) [PMID 32406909]; benzo[a]pyrene [PMID 22316170, 32234424]; bis(2-ethylhexyl) phthalate [PMID 31163220]; bisphenol A [PMID 30903817, 32145629, 33670352, 35598803]; carbamazepine [PMID 25979313]; chloropicrin [PMID 26352163]; cisplatin [PMID 18289764, 27594783]; copper(II) sulfate [PMID 19549813]; cyclosporin A [PMID 20106945, 25562108]; diazinon [PMID 22964155]; dicrotophos [PMID 28302478]; diuron [PMID 35967413]; doxorubicin [PMID 29803840].
TMSB10 is affected by glycidyl methacrylate [PMID 36641056]; hydralazine [PMID 17183730]; ivermectin [PMID 32959892]; methylparaben [PMID 31745603]; nickel sulfate [PMID 18651567]; oxaliplatin [PMID 15152939]; paracetamol [PMID 29067470, 33387578]; quercetin [PMID 21632981]; sodium arsenite [PMID 21457566]; thapsigargin [PMID 22378314]; tris(2-butoxyethyl) phosphate [PMID 29024780]; tunicamycin [PMID 22378314]; urethane [PMID 28818685]; valproic acid [PMID 17183730, 29154799]; zoledronic acid [PMID 28871336].
TMSB10 is in a complex with G3BP1.